EC 1.4.1.28: secondary-alkyl amine dehydrogenase [NAD(P)(+)]

Reaction catalysed:
- a secondary alkyl amine + NAD(+) + H2O = a ketone + NH4(+) + NADH + H(+)
- a secondary alkyl amine + NADP(+) + H2O = a ketone + NH4(+) + NADPH + H(+)
Other names: amine dehydrogenase
Comments:
- The enzyme has been shown to react preferentially with short-chain ketones such as cyclohexanone, primary amine groups attached to secondary alkyl groups, or D- and L-amino acids.
- It also reduces aldehydes to primary amines.
- Cosubstrate preference depends on the substrate.
Class: Oxidoreductases (EC 1.-.-.-) > Acting on the CH-NH2 group of donors (EC 1.4.-.-) > With NAD(+) or NADP(+) as acceptor (EC 1.4.1.-)
Rhea reactions: a secondary alkyl amine + NAD(+) + H2O = a ketone + NH4(+) + NADH + H(+) (RHEA:74175); a secondary alkyl amine + NADP(+) + H2O = a ketone + NH4(+) + NADPH + H(+) (RHEA:74179)

Swiss-Prot proteins (2 in 2 organisms):
- Petrotoga mobilis (strain DSM 10674 / SJ95): Pmob_1166 (A9BHL2)
- Streptomyces virginiae (Streptomyces cinnamonensis): ADK75_29445 (A0A0L8M630)
